MNXR193562: reaction in the MetaNetX namespace

Reaction: dTDP-3-acetamido-3,6-dideoxy-alpha-D-glucose (MNXM1100489) + alpha-D-Man-(1->3)-alpha-L-Fuc-(1->3)-alpha-D-GalNAc-PP-Und (MNXM1132610) = alpha-D-Qui3NAc-(1->3)-alpha-D-Man-(1->3)-alpha-L-Fuc-(1->3)-alpha-D-GalNAc-PP-Und (MNXM1132639) + dTDP (MNXM152) + 3 H(+) (MNXM1)
Mass and charge balanced.
Compounds:
- dTDP-3-acetamido-3,6-dideoxy-alpha-D-glucose (MNXM1100489; keggC:C22257), C18H29N3O15P2, charge 0, SMILES CC(=O)N[C@@H]1[C@@H](O)[C@@H](OP(=O)(O)OP(=O)(O)OC[C@H]2O[C@@H](N3C=C(C)C(=O)NC3=O)C[C@@H]2O)O[C@H](C)[C@H]1O
- alpha-D-Man-(1->3)-alpha-L-Fuc-(1->3)-alpha-D-GalNAc-PP-Und (MNXM1132610; metacycM:CPD-23881), C75H123NO21P2, charge -2, SMILES CC(=O)N[C@H]1[C@@H](OP(=O)([O-])OP(=O)([O-])OC/C=C(/C)CC/C=C(/C)CC/C=C(/C)CC/C=C(/C)CC/C=C(/C)CC/C=C(/C)CC/C=C(/C)CC/C=C(/C)CC/C=C(\C)CC/C=C(\C)CCC=C(C)C)O[C@H](CO)[C@H](O)[C@@H]1O[C@@H]1O[C@@H](C)[C@@H](O)[C@@H](O[C@H]2O[C@H](CO)[C@@H](O)[C@H](O)[C@@H]2O)[C@@H]1O
- alpha-D-Qui3NAc-(1->3)-alpha-D-Man-(1->3)-alpha-L-Fuc-(1->3)-alpha-D-GalNAc-PP-Und (MNXM1132639; metacycM:CPD-23922), C83H136N2O25P2, charge -2, SMILES CC(=O)N[C@@H]1[C@@H](O)[C@@H](O[C@@H]2[C@H](O)[C@@H](O[C@H]3[C@H](O)[C@H](O[C@H]4[C@@H](O)[C@@H](CO)O[C@H](OP(=O)([O-])OP(=O)([O-])OC/C=C(/C)CC/C=C(/C)CC/C=C(/C)CC/C=C(/C)CC/C=C(/C)CC/C=C(/C)CC/C=C(/C)CC/C=C(/C)CC/C=C(\C)CC/C=C(\C)CCC=C(C)C)[C@@H]4NC(C)=O)O[C@@H](C)[C@H]3O)O[C@H](CO)[C@H]2O)O[C@H](C)[C@H]1O
- dTDP (MNXM152; chebi:58369), C10H13N2O11P2, charge -3, SMILES CC1=CN([C@H]2C[C@H](O)[C@@H](COP(=O)([O-])OP(=O)([O-])[O-])O2)C(=O)NC1=O
- H(+) (MNXM1; mnx:PROTON), H, charge 1, SMILES [H+]
EC numbers: 2.4.1

The same reaction in each source database:
- MetaCyc RXN-21956: dTDP-3-acetamido-3,6-dideoxy-alpha-D-glucopyranose + alpha-D-Man-(1->3)-alpha-L-Fuc-(1->3)-alpha-D-GalNAc-PP-Und => dTDP + alpha-D-Qui3NAc-(1->3)-alpha-D-Man-(1->3)-alpha-L-Fuc-(1->3)-alpha-D-GalNAc-PP-Und + H+
